Mechanism and Progress of Natural Products in the Treatment of NAFLD-Related Fibrosis
Mechanism and Progress of Natural Products in the Treatment of NAFLD-Related Fibrosis. Jin-Zhong Li, et al. Molecules. 2023 Dec;28(23). PMC10707854, F2

TGF-β1 signaling pathway and target of natural compounds

Text mining of the figure suggests these Homo sapiens genes: SMAD7, SMAD3, SMAD2, SMAD4
